# Cancentrine
KEGG compound C09370

[Properties]
  Formula: C36H34N2O7
  Exact mass: 606.2366
  Mol weight: 606.66

[Cross-references]
  CAS: 29477-90-5
  PubChem: 11561
  ChEBI: 3346
  KNApSAcK: C00001828
  NIKKAJI: J354.403F
